Pathway figure: The GO function and KEGG pathways enrichment analysis for the up- and down-regulated mRNAs
Paper: Independent prognostic genes and mechanism investigation for colon cancer. Chunsheng Li, et al. Biol Res. 2018;51:10. PMC5897983, F2
Text mining of the figure suggests these Mus musculus genes: Em, Proc, Ad, nt, Cth, ac

Caption: The GO function and KEGG pathways enrichment analysis for the up- and down-regulated mRNAs. a the network constructed by the up-regulated mRNAs; b the network constructed by the down-regulated mRNAs; GO represents Gene Ontology; KEGG represents Kyoto Encyclopedia of Genes and Genomes; the red point represents a certain name of GO function or KEGG pathway; the green line represents the interaction between two points; the thickness of the line indicates the number of overlapping genes between the different gene sets
